Compound: S-[(E)-Prop-1-enyl]-L-cysteine S-oxide
KEGG compound C08295

Properties:
Formula: C6H11NO3S
Exact mass: 177.0460
Mol weight: 177.22

Cross-references:
CAS: 23315-20-0
PubChem: 10493
KNApSAcK: C00001389
NIKKAJI: J570.765J
